Increase, CNS Neural cell death leads to Decrease, elavl3
Key event relationship 3056, AOP-Wiki
Upstream event: Increase, CNS Neural cell death
Downstream event: Decrease, elavl3

Part of:
- Neuron defect induced early behavioral change (AOP 471)